RPL32: innate immunity interactions
Curated in InnateDB. Organism: Homo sapiens.

RNF2 (RING1B) physically associates with RPL32 (physical association). anti bait coimmunoprecipitation, epithelial cell, prostate gland, PMID 24457600